Caption: Step I, the conversion of xanthosine (XR) to 7-methylxanthosine (7-mXR) by xanthosine methyltransferase (CaXMT1); Step II, the hydrolysis of 7-mXR to 7-methylxanthine (7-MX) by N-methyl-nucleosidase; Step III, the methylation of 7-MX to Theboromine (Tb) by caffeine synthase (TCS1); Step IV, the methylation of Tb to caffeine (Cf) by caffeine synthase (TCS1).
Paper: Metabolic Engineering of Saccharomyces cerevisiae for Caffeine and Theobromine Production. Lu Jin, et al. PLoS One. 2014;9(8):e105368. PMC4136831, F1
Pathway figure: Metabolic Engineering of Saccharomyces cerevisiae for Caffeine and Theobromine Production
